Organism: Salmonella choleraesuis (strain SC-B67)

Member: Phosphoglycerol transferase I, gene mdoB (SCH_4393), UniProt Q57G63, EC 2.7.8.20
  a phosphatidylglycerol + a membrane-derived-oligosaccharide D-glucose = a 1,2-diacyl-sn-glycerol + a membrane-derived-oligosaccharide 6-(glycerophospho)-D-glucose.
  Location: Cell inner membrane; Multi-pass membrane protein
  Evidence for the pathway: by sequence model
Member: Glucans biosynthesis protein C, gene mdoC (SCH_1096), UniProt Q57QK9, EC 2.1.-.-
  Location: Cell membrane; Multi-pass membrane protein
  Function: Necessary for the succinyl substitution of periplasmic glucans. Could catalyze the transfer of succinyl residues from the cytoplasmic side of the membrane to the nascent glucan backbones on the periplasmic side of the membrane.
  Evidence for the pathway: by sequence model

Pathway: osmoregulated periplasmic glucan (OPG) biosynthesis (glycan metabolism) in Salmonella choleraesuis (strain SC-B67).
